Nol12 (MGI:MGI:2146285)
GO-CAM causal activity model. Organism: Mus musculus.

Annotated activities:
- Nol12 has rRNA binding [PMID 16430885]
Other statements:
- Nol12 (located in nucleolus) [PMID 16430885]